# Aggrecan/versican proteoglycan
Organism: Homo sapiens
Source: UniProt family, family

Members (4):
ACAN, BCAN, NCAN, VCAN